Curated chemical-gene interactions, Comparative Toxicogenomics Database
Organism: Homo sapiens

The compound deficiency results in decreased expression of protein:
- PABPC1, RPL32, RPS20, RPS6 (PMID 25940091)

The compound results in increased phosphorylation of protein:
- EIF4EBP1, RPS6 (PMID 28275691)

Interactions in context:
- ATF4 protein results in increased susceptibility to the compound (PMID 27278863)
- the compound inhibits the reaction [cobaltous chloride results in increased expression of HIF1A protein] (PMID 21036805)
- the compound deficiency inhibits the reaction [[MTOR protein binds to RAPTOR protein] which binds to LARP1 protein] (PMID 25940091)
- the compound deficiency promotes the reaction [PABPC1 protein binds to LARP1 protein] (PMID 25940091)
- LARP1 protein promotes the reaction [the compound results in decreased expression of RPL32 protein] (PMID 25940091)
- LARP1 protein promotes the reaction [the compound results in decreased expression of RPS20 protein] (PMID 25940091)
- LARP1 protein promotes the reaction [the compound results in decreased expression of RPS6 protein] (PMID 25940091)
- LARP1 protein results in increased susceptibility to the compound deficiency (PMID 25940091)
- [MAP2K6 gene mutant form results in increased activity of MAP2K6 protein] which results in increased susceptibility to the compound (PMID 27278863, 27278863)
- [MAP3K1 gene mutant form results in increased activity of MAP3K1 protein] which results in increased susceptibility to the compound (PMID 27278863, 27278863)
- [Glucose deficiency co-treated with Galactose co-treated with the compound co-treated with Pyruvic Acid] inhibits the reaction [Resveratrol results in increased expression of SIRT1 protein] (PMID 27358235)
- the compound inhibits the reaction [cobaltous chloride results in increased expression of VEGFA mRNA] (PMID 21036805)

Effects on cell and tissue processes:
- the compound deficiency results in increased cell death, in Urinary Bladder, Cell Line, Tumor (PMID 26853465)
- ATG13 protein affects the reaction [the compound deficiency results in increased cell death], in Urinary Bladder, Cell Line, Tumor (PMID 26853465)
- ATG7 protein affects the reaction [the compound deficiency results in increased cell death], in Urinary Bladder, Cell Line, Tumor (PMID 26853465)
- PIK3C3 protein affects the reaction [the compound deficiency results in increased cell death], in Urinary Bladder, Cell Line, Tumor (PMID 26853465)
- ULK1 protein affects the reaction [the compound deficiency results in increased cell death], in Urinary Bladder, Cell Line, Tumor (PMID 26853465)
- Ro 41-5253 inhibits the reaction [[Tretinoin results in decreased L-glutamate transmembrane transport] which results in decreased export of the compound], in Induced Pluripotent Stem Cells, Cells, Cultured (PMID 28746836)
- Ro 41-5253 inhibits the reaction [[[Tretinoin results in decreased L-glutamate transmembrane transport] which results in decreased export of the compound] which results in decreased abundance of the compound], in Induced Pluripotent Stem Cells, Extracellular Fluid (PMID 28746836)
- [Tretinoin results in decreased L-glutamate transmembrane transport] which results in decreased export of the compound, in Induced Pluripotent Stem Cells, Cells, Cultured (PMID 28746836)
- [[Tretinoin results in decreased L-glutamate transmembrane transport] which results in decreased export of the compound] which results in decreased abundance of the compound, in Induced Pluripotent Stem Cells, Extracellular Fluid (PMID 28746836)
- the compound deficiency results in increased positive regulation of autophagy, in Hep G2 Cells (PMID 28275691)
- [Glucose deficiency co-treated with Galactose co-treated with the compound co-treated with Pyruvic Acid] results in increased positive regulation of glycolytic process, in Mammary Glands, Human, Cell Line, Tumor (PMID 27358235)
- [Glucose deficiency co-treated with Galactose co-treated with the compound co-treated with Pyruvic Acid] results in increased positive regulation of mitochondrial ATP synthesis coupled electron transport, in Mammary Glands, Human, Cell Line, Tumor (PMID 27358235)
- [Glucose deficiency co-treated with Galactose co-treated with the compound co-treated with Pyruvic Acid] inhibits the reaction [Resveratrol results in decreased positive regulation of mitochondrial membrane potential], in Mammary Glands, Human, Cell Line, Tumor (PMID 27358235)
- [ATF4 protein results in increased susceptibility to the compound] which results in increased positive regulation of transcription by RNA polymerase II, in HEK293 Cells (PMID 27278863)
- [[MAP2K6 gene mutant form results in increased activity of MAP2K6 protein] which results in increased susceptibility to the compound] which results in increased positive regulation of transcription by RNA polymerase II, in HEK293 Cells (PMID 27278863)
- [[MAP3K1 gene mutant form results in increased activity of MAP3K1 protein] which results in increased susceptibility to the compound] which results in increased positive regulation of transcription by RNA polymerase II, in HEK293 Cells (PMID 27278863)
- the compound deficiency results in decreased positive regulation of translation, in HEK293 Cells (PMID 25940091)
- LARP1 protein promotes the reaction [the compound deficiency results in decreased positive regulation of translation], in HEK293 Cells (PMID 25940091)
- the compound results in increased protein targeting to lysosome, in Hep G2 Cells (PMID 28275691)
- [the compound results in increased protein targeting to lysosome] which affects the localization of MTOR protein, in Hep G2 Cells (PMID 28275691)
- AKT1 protein affects the reaction [the compound deficiency results in increased proton-transporting ATPase activity, rotational mechanism], in HEK293 Cells, Lysosomes (PMID 32409581)
- the compound deficiency results in increased proton-transporting ATPase activity, rotational mechanism, in HEK293 Cells, Lysosomes (PMID 32409581)
- dorsomorphin inhibits the reaction [the compound deficiency results in increased proton-transporting ATPase activity, rotational mechanism], in HEK293 Cells, Lysosomes (PMID 32409581)
- MK 2206 inhibits the reaction [the compound deficiency results in increased proton-transporting ATPase activity, rotational mechanism], in HEK293 Cells, Lysosomes (PMID 32409581)
- AKT1 protein inhibits the reaction [the compound deficiency results in increased proton-transporting V-type ATPase complex assembly], in HEK293 Cells, Membranes (PMID 32409581)
- the compound deficiency results in increased proton-transporting V-type ATPase complex assembly, in HEK293 Cells, Membranes (PMID 32409581)
- [bisphenol A affects regulation of cellular amino acid metabolic process] which affects the abundance of the compound, in MCF-7 Cells (PMID 27514991)
- [[bisphenol A co-treated with Cadmium Chloride] affects regulation of cellular amino acid metabolic process] which affects the abundance of the compound, in MCF-7 Cells (PMID 27514991)
- [Estradiol affects regulation of cellular amino acid metabolic process] which results in increased abundance of the compound, in MCF-7 Cells (PMID 27514991)
- [[Estradiol co-treated with Cadmium Chloride] affects regulation of cellular amino acid metabolic process] which results in increased abundance of the compound, in MCF-7 Cells (PMID 27514991)
- [ochratoxin A affects regulation of cellular metabolic process] which results in increased abundance of the compound, in Kidney Tubules, Proximal, Cell Line (PMID 30559759)
- the compound affects response to stress, in Brain (PMID 25220844)
- the compound analog results in decreased transepithelial transport, in Chorion, Cell Line, Tumor (PMID 27818298)
- [the compound analog results in decreased transepithelial transport] which results in decreased transport of Gabapentin, in Chorion, Cell Line, Tumor (PMID 27818298)
- the compound analog results in decreased xenobiotic transmembrane transport, in Chorion, Cell Line, Tumor (PMID 27818298)
- [the compound analog results in decreased xenobiotic transmembrane transport] which results in decreased import of Gabapentin, in Chorion, Cell Line, Tumor (PMID 27818298)
- the compound results in decreased xenobiotic transmembrane transport, in Chorion, Cell Line, Tumor (PMID 27818298)
- [the compound results in decreased xenobiotic transmembrane transport] which results in decreased import of Gabapentin, in Chorion, Cell Line, Tumor (PMID 27818298)

Compound: Amino Acids (MeSH D000596)
